Organism: Alkalilimnicola ehrlichii (strain ATCC BAA-1101 / DSM 17681 / MLHE-1)

Sub-pathway: D-glycero-alpha-D-manno-heptose 7-phosphate and D-glycero-beta-D-manno-heptose 7-phosphate from sedoheptulose 7-phosphate
Step 1 of 1: Phosphoheptose isomerase, gene gmhA (Mlg_2206), UniProt Q0A6I9, EC 5.3.1.28
  2 D-sedoheptulose 7-phosphate = D-glycero-alpha-D-manno-heptose 7-phosphate + D-glycero-beta-D-manno-heptose 7-phosphate [RHEA:27489]
  Cofactors: Zn(2+)
  Location: Cytoplasm
  Evidence for the pathway: by sequence model

Pathway: D-glycero-D-manno-heptose 7-phosphate biosynthesis (carbohydrate biosynthesis) in Alkalilimnicola ehrlichii (strain ATCC BAA-1101 / DSM 17681 / MLHE-1).
